Peptidoglycan biosynthesis in Clostridium beijerinckii (strain ATCC 51743 / NCIMB 8052) (Clostridium acetobutylicum)

Class: Cell wall biogenesis

Member: D-alanine--D-alanine ligase, gene ddl (Cbei_0581), UniProt A6LQY8, EC 6.3.2.4
  2 D-alanine + ATP = D-alanyl-D-alanine + ADP + phosphate + H(+) [RHEA:11224]
  Cofactors: Mg(2+), Mn(2+)
  Location: Cytoplasm
  Evidence for the pathway: by sequence model
Member: Phospho-N-acetylmuramoyl-pentapeptide-transferase, gene mraY (Cbei_1582), UniProt A6LTS6, EC 2.7.8.13
  UDP-N-acetyl-alpha-D-muramoyl-L-alanyl-gamma-D-glutamyl-meso-2,6-diaminopimeloyl-D-alanyl-D-alanine + di-trans,octa-cis-undecaprenyl phosphate = di-trans,octa-cis-undecaprenyl diphospho-N-acetyl-alpha-D-muramoyl-L-alanyl-D-glutamyl-meso-2,6-diaminopimeloyl-D-alanyl-D-alanine + UMP [RHEA:28386]
  Cofactors: Mg(2+)
  Location: Cell membrane; Multi-pass membrane protein
  Evidence for the pathway: by sequence model
Member: UDP-N-acetylenolpyruvoylglucosamine reductase, gene murB (Cbei_4858), UniProt A6M2Y4, EC 1.3.1.98
  UDP-N-acetyl-alpha-D-muramate + NADP(+) = UDP-N-acetyl-3-O-(1-carboxyvinyl)-alpha-D-glucosamine + NADPH + H(+) [RHEA:12248]
  Cofactors: FAD
  Location: Cytoplasm
  Function: Cell wall formation.
  Evidence for the pathway: by sequence model
Member: UDP-N-acetylmuramate--L-alanine ligase, gene murC (Cbei_0078), UniProt A6LPI8, EC 6.3.2.8
  UDP-N-acetyl-alpha-D-muramate + L-alanine + ATP = UDP-N-acetyl-alpha-D-muramoyl-L-alanine + ADP + phosphate + H(+) [RHEA:23372]
  Location: Cytoplasm
  Function: Cell wall formation.
  Evidence for the pathway: by sequence model
Member: UDP-N-acetylmuramoylalanine--D-glutamate ligase, gene murD (Cbei_0107), UniProt A6LPL7, EC 6.3.2.9
  UDP-N-acetyl-alpha-D-muramoyl-L-alanine + D-glutamate + ATP = UDP-N-acetyl-alpha-D-muramoyl-L-alanyl-D-glutamate + ADP + phosphate + H(+) [RHEA:16429]
  Location: Cytoplasm
  Function: Cell wall formation. Catalyzes the addition of glutamate to the nucleotide precursor UDP-N-acetylmuramoyl-L-alanine (UMA).
  Evidence for the pathway: by sequence model
Member: UDP-N-acetylglucosamine--N-acetylmuramyl-(pentapeptide) pyrophosphoryl-undecaprenol N-acetylglucosamine transferase, gene murG (Cbei_4320), UniProt A6M1F0, EC 2.4.1.227
  di-trans,octa-cis-undecaprenyl diphospho-N-acetyl-alpha-D-muramoyl-L-alanyl-D-glutamyl-meso-2,6-diaminopimeloyl-D-alanyl-D-alanine + UDP-N-acetyl-alpha-D-glucosamine = di-trans,octa-cis-undecaprenyl diphospho-[N-acetyl-alpha-D-glucosaminyl-(1->4)]-N-acetyl-alpha-D-muramoyl-L-alanyl-D-glutamyl-meso-2,6-diaminopimeloyl-D-alanyl-D-alanine + UDP + H(+) [RHEA:31227]
  Location: Cell membrane; Peripheral membrane protein; Cytoplasmic side
  Evidence for the pathway: by sequence model
